MNXR204541: reaction in the MetaNetX namespace

Reaction: D-glyceraldehyde 3-phosphate + pyruvate = 2-Dehydro-3-deoxy-D-galactonate 6-phosphate
Mass and charge balanced.
Compounds:
- D-glyceraldehyde 3-phosphate (MNXM1372045; chebi:59776), C3H5O6P, charge -2, SMILES O=C[C@H](O)COP(=O)([O-])[O-]
- pyruvate (MNXM23; chebi:15361), C3H3O3, charge -1, SMILES CC(=O)C(=O)[O-]
- 2-Dehydro-3-deoxy-D-galactonate 6-phosphate (MNXM1560255; vmhM:2dh3dgal6p), C6H8O9P, charge -3, SMILES O=C([O-])C(=O)CC(O)C(O)COP(=O)([O-])[O-]

The same reaction in each source database:
- VMH DDPGALA: 2-Dehydro-3-deoxy-D-galactonate 6-phosphate => Pyruvate + Glyceraldehyde 3-phosphate
